Pentose phosphate pathway in an organism that the file does not name
Subsystem of Published model iCR744, a genome-scale metabolic model of an organism that the file does not name. It holds 5 reactions and 4 genes.
The model file names no subsystems; reactions are grouped by the subsystem or pathway that their identifiers have in BiGG, VMH, KEGG or MetaCyc, so a group may be only a fragment of its pathway.

- 2ddg6p => g3p + pyr in the cytoplasm. 2-dehydro-3-deoxy-phosphogluconate aldolase (EC 4.1.2.14, 4.1.2.55), encoded by Rfer_2061.
- r5p + xu5p-D <=> g3p + s7p in the cytoplasm. transketolase (EC 2.2.1.1), encoded by Rfer_4112.
- e4p + xu5p-D <=> f6p + g3p in the cytoplasm. transketolase (EC 2.2.1.1), encoded by Rfer_4112.
- r5p <=> ru5p-D in the cytoplasm. ribose-5-phosphate isomerase (EC 5.3.1.6), encoded by Rfer_2206.
- ru5p-D <=> xu5p-D in the cytoplasm. ribulose 5-phosphate 3-epimerase (EC 5.1.3.1), encoded by Rfer_0532.